Reaction: UDP (MNXM1102128) + Glucosyl-heptosyl-heptosyl-kdo2-lipidA (glucosediamine) (MNXM148267) = UDP-alpha-D-glucose (MNXM1364019) + Heptosyl-heptosyl-kdo2-lipidA (glucosediaminyl) (MNXM148275)
Not balanced or not checked.
Compounds:
- UDP (MNXM1102128; chebi:58223), C9H11N2O12P2, charge -3, SMILES O=C1C=CN([C@@H]2O[C@H](COP(=O)([O-])OP(=O)([O-])[O-])[C@@H](O)[C@H]2O)C(=O)N1
- Glucosyl-heptosyl-heptosyl-kdo2-lipidA (glucosediamine) (MNXM148267; biggM:ghhlipan)
- UDP-alpha-D-glucose (MNXM1364019; chebi:58885), C15H22N2O17P2, charge -2, SMILES O=C1C=CN([C@@H]2O[C@H](COP(=O)([O-])OP(=O)([O-])O[C@H]3O[C@H](CO)[C@@H](O)[C@H](O)[C@H]3O)[C@@H](O)[C@H]2O)C(=O)N1
- Heptosyl-heptosyl-kdo2-lipidA (glucosediaminyl) (MNXM148275; biggM:hhlipan)

The same reaction in each source database:
- BiGG: H+ + UDP C9H11N2O12P2 + Glucosyl-heptosyl-heptosyl-kdo2-lipidA (glucosediamine) = UDPglucose + Heptosyl-heptosyl-kdo2-lipidA (glucosediaminyl)

Names: Glucosyltransferase (LPS core synthesis) (glucosediamine) (glucosyl-(1->4Hep1)-heptosyl-(1->3)-heptosyl-(1->5)-kdo2-lipidA)

Source identifiers: BiGG GLCTR4N
MetaNetX MNXR143141
